Interactions between the Nicotinic and Endocannabinoid Receptors at the Plasma Membrane
Interactions between the Nicotinic and Endocannabinoid Receptors at the Plasma Membrane. Ana Sofía Vallés, et al. Membranes (Basel). 2022 Aug;12(8):812. PMC9414690, F1

Schematic illustration of the biosynthetic pathway followed by ECs N-acylethanolamine (AN) and 2-arachidonoylglycerol (2-AG) by NAPE-PLD and DAG lipase, respectively. Both AN and 2-AG bind to presynaptic CB1Rs expressed on GABAergic, glutamatergic and cholinergic terminals, precluding neurotransmitter release. Induction of DOPA secretion by primary inhibition of GABA release is involved in the reward pathway in the brain. Abbreviations: PLD, N-acyl phosphatidylethanolamine phospholipase D; DAG, diacylglycerol; NAT, N-acyltransferase; PE, Phosphatidylethanolamine; nAChRs, nicotinic acetylcholine receptors; CB1R, cannabinoid type 1 receptor; AMPA, amino-3-hydroxy-5-methyl-4-isoazolepropionate receptor; GABA, γ-aminobutyric acid; GABAR, GABA receptor; NMDAR, N-methyl-D-aspartate receptor; DOPA, dopamine; DOPAR, DOPA receptor; VTA, ventral tegmental area; NAc, nucleus accumbens.
